Curated chemical-gene interactions, Comparative Toxicogenomics Database
Organism: Homo sapiens

The compound results in increased expression of mRNA:
- BAD, BAX, CDKN1A, CDKN1B, FOXO3, FOXO4 (PMID 38382534)

The compound results in decreased expression of mRNA:
- BCL2 (PMID 38382534)

Interactions in context:
- Arsenic Trioxide inhibits the reaction [the compound results in increased expression of BAD mRNA] (PMID 38382534)
- Arsenic Trioxide inhibits the reaction [the compound results in increased expression of BAX mRNA] (PMID 38382534)
- Arsenic Trioxide inhibits the reaction [the compound results in decreased expression of BCL2 mRNA] (PMID 38382534)

Effects on cell and tissue processes:
- [the compound co-treated with Arsenic Trioxide] results in increased negative regulation of cellular metabolic process, in HL-60 Cells (PMID 38382534)
- the compound results in increased negative regulation of G1/S transition of mitotic cell cycle, in HL-60 Cells (PMID 38382534)
- Arsenic Trioxide promotes the reaction [the compound results in increased positive regulation of apoptotic process], in HL-60 Cells (PMID 38382534)
- the compound results in increased positive regulation of apoptotic process, in HL-60 Cells (PMID 38382534)
- [the compound results in increased susceptibility to Arsenic Trioxide] which results in increased positive regulation of apoptotic process, in HL-60 Cells (PMID 38382534)
- the compound results in increased positive regulation of reactive oxygen species biosynthetic process, in HL-60 Cells (PMID 38382534)

Compound: gaillardin (MeSH C476872)
